One subsystem of iUMNK88_1353, a genome-scale metabolic model of Escherichia coli UMNK88: 228 reactions and 179 genes (part 1 of 2).

1. Acyl-carrier protein synthase, EC 2.7.8.7
   Apoprotein + Coenzyme A => Acyl carrier protein + H+ + Adenosine 3',5'-bisphosphate  (cytosol)
   Genes: UMNK88_4245 or acpS [UMNK88_3216]

2. 4-amino-4-deoxychorismate synthase, EC 2.6.1.85
   Chorismate + L-Glutamine => 4-amino-4-deoxychorismate + L-Glutamate  (cytosol)
   Genes: UMNK88_4125 and pabB [UMNK88_2282]

3. 4-aminobenzoate synthase, EC 4.1.3.38
   4-amino-4-deoxychorismate => 4-Aminobenzoate + H+ + Pyruvate  (cytosol)
   Genes: pabC [UMNK88_1366]

4. Dihydropteroate synthase, EC 2.5.1.15
   4-Aminobenzoate + 6-hydroxymethyl-dihydropterin pyrophosphate => Dihydropteroate + Diphosphate  (cytosol)
   Genes: folP [UMNK88_3938]

5. Dihydrofolate synthase, EC 6.3.2.12, 6.3.2.17
   ATP + Dihydropteroate + L-Glutamate => ADP + 7,8-Dihydrofolate + H+ + Phosphate  (cytosol)
   Genes: folC [UMNK88_2866]

6. Dihydrofolate reductase, EC 1.5.1.3
   7,8-Dihydrofolate + H+ + Nicotinamide adenine dinucleotide phosphate - reduced <=> Nicotinamide adenine dinucleotide phosphate + 5,6,7,8-Tetrahydrofolate  (cytosol)
   Genes: UMNK88_2066 or UMNK88_48

7. 1-deoxy-D-xylulose 5-phosphate synthase, EC 2.2.1.7
   Glyceraldehyde 3-phosphate + H+ + Pyruvate => CO2 + 1-deoxy-D-xylulose 5-phosphate  (cytosol)
   Genes: dxs [UMNK88_470]

8. 1-deoxy-D-xylulose reductoisomerase, EC 1.1.1.267
   1-deoxy-D-xylulose 5-phosphate + H+ + Nicotinamide adenine dinucleotide phosphate - reduced => 2-C-methyl-D-erythritol 4-phosphate + Nicotinamide adenine dinucleotide phosphate  (cytosol)
   Genes: dxr [UMNK88_177]

9. 2-C-methyl-D-erythritol 4-phosphate cytidylyltransferase, EC 2.7.7.60
   2-C-methyl-D-erythritol 4-phosphate + CTP + H+ => 4-(cytidine 5'-diphospho)-2-C-methyl-D-erythritol + Diphosphate  (cytosol)
   Genes: ispD [UMNK88_3422]

10. 4-(cytidine 5'-diphospho)-2-C-methyl-D-erythritol kinase, EC 2.7.1.148
   4-(cytidine 5'-diphospho)-2-C-methyl-D-erythritol + ATP => 2-phospho-4-(cytidine 5'-diphospho)-2-C-methyl-D-erythritol + ADP + H+  (cytosol)
   Genes: ispE [UMNK88_1524]

11. 2-C-methyl-D-erythritol 2,4-cyclodiphosphate synthase, EC 4.6.1.12
   2-phospho-4-(cytidine 5'-diphospho)-2-C-methyl-D-erythritol => 2-C-methyl-D-erythritol 2,4-cyclodiphosphate + CMP  (cytosol)
   Genes: ispF [UMNK88_3421]

12. 2C-methyl-D-erythritol 2,4 cyclodiphosphate dehydratase
   2-C-methyl-D-erythritol 2,4-cyclodiphosphate + 2 Flavodoxin reduced + H+ => 2 Flavodoxin semi oxidized + 1-hydroxy-2-methyl-2-(E)-butenyl 4-diphosphate + H2O  (cytosol)
   Genes: (UMNK88_3588 and ispG [UMNK88_3165]) or (fldA [UMNK88_721] and ispG [UMNK88_3165])

13. 1-hydroxy-2-methyl-2-(E)-butenyl 4-diphosphate reductase (dmpp), EC 1.17.1.2
   1-hydroxy-2-methyl-2-(E)-butenyl 4-diphosphate + H+ + Nicotinamide adenine dinucleotide - reduced => Dimethylallyl diphosphate + H2O + Nicotinamide adenine dinucleotide  (cytosol)
   Genes: ispH [UMNK88_27]

14. Dimethylallyltranstransferase, EC 2.5.1.1
   Dimethylallyl diphosphate + Isopentenyl diphosphate => Geranyl diphosphate + Diphosphate  (cytosol)
   Genes: UMNK88_471

15. Geranyltranstransferase, EC 2.5.1.10
   Geranyl diphosphate + Isopentenyl diphosphate => Farnesyl diphosphate + Diphosphate  (cytosol)
   Genes: UMNK88_471

16. Heme O synthase, EC 2.5.1.-
   Farnesyl diphosphate + H2O + Protoheme => Heme O + Diphosphate  (cytosol)
   Genes: cyoE [UMNK88_478]

17. Octaprenyl pyrophosphate synthase, EC 2.5.1.90
   Farnesyl diphosphate + 5 Isopentenyl diphosphate => All-trans-Octaprenyl diphosphate + 5 Diphosphate  (cytosol)
   Genes: UMNK88_3949

18. 1,4-dihydroxy-2-naphthoate octaprenyltransferase, EC 2.5.1.74
   1,4-Dihydroxy-2-naphthoate + H+ + All-trans-Octaprenyl diphosphate => 2-Demethylmenaquinol 8 + CO2 + Diphosphate  (cytosol)
   Genes: menA [UMNK88_4767]

19. S-adenosylmethione:2-demthylmenaquinole methyltransferase (menaquinone 8), EC 2.1.1.163
   2-Demethylmenaquinol 8 + S-Adenosyl-L-methionine => S-Adenosyl-L-homocysteine + H+ + Menaquinol 8  (cytosol)
   Genes: UMNK88_4663

20. Hydroxybenzoate octaprenyltransferase, EC 2.5.1.39
   4-Hydroxybenzoate + All-trans-Octaprenyl diphosphate => 3-Octaprenyl-4-hydroxybenzoate + Diphosphate  (cytosol)
   Genes: ubiA [UMNK88_4896]

21. Octaprenyl-hydroxybenzoate decarboxylase, EC 4.1.1.98
   3-Octaprenyl-4-hydroxybenzoate + H+ => 2-Octaprenylphenol + CO2  (cytosol)
   Genes: ubiD [UMNK88_4671] and UMNK88_2862

22. 2-Octaprenylphenol hydroxylase
   2-Octaprenylphenol + 0.5 O2 => 2-Octaprenyl-6-hydroxyphenol  (cytosol)
   Genes: ubiB [UMNK88_4665]

23. 2-octaprenyl-6-hydroxyphenol methylase, EC 2.1.1.222
   2-Octaprenyl-6-hydroxyphenol + S-Adenosyl-L-methionine => 2-Octaprenyl-6-methoxyphenol + S-Adenosyl-L-homocysteine + H+  (cytosol)
   Genes: ubiG [UMNK88_2781]

24. 2-octaprenyl-6-methoxyphenol hydroxylase
   2-Octaprenyl-6-methoxyphenol + 0.5 O2 => 2-Octaprenyl-6-methoxy-1,4-benzoquinol  (cytosol)
   Genes: ubiH [UMNK88_3602]

25. 2-Octaprenyl-6-methoxy-benzoquinol methylase, EC 2.1.1.201
   2-Octaprenyl-6-methoxy-1,4-benzoquinol + S-Adenosyl-L-methionine => 2-Octaprenyl-3-methyl-6-methoxy- 1,4-benzoquinol + S-Adenosyl-L-homocysteine + H+  (cytosol)
   Genes: UMNK88_4663

26. 2-Octaprenyl-3-methyl-6-methoxy-1,4-benzoquinol hydroxylase
   2-Octaprenyl-3-methyl-6-methoxy- 1,4-benzoquinol + 0.5 O2 => 2-Octaprenyl-3-methyl-5-hydroxy-6-methoxy-1,4-benzoquinol  (cytosol)
   Genes: ubiF [UMNK88_700]

27. 3-Dimethylubiquinonol 3-methyltransferase, EC 2.1.1.64
   2-Octaprenyl-3-methyl-5-hydroxy-6-methoxy-1,4-benzoquinol + S-Adenosyl-L-methionine => S-Adenosyl-L-homocysteine + H+ + Ubiquinol-8  (cytosol)
   Genes: ubiG [UMNK88_2781]

28. 2-Octaprenyl-3-methyl-6-methoxy-1,4-benzoquinol hydroxylase (anaerobic)
   2-Octaprenyl-3-methyl-6-methoxy- 1,4-benzoquinol + 2 ATP + 3 H2O + Nicotinamide adenine dinucleotide => 2-Octaprenyl-3-methyl-5-hydroxy-6-methoxy-1,4-benzoquinol + 2 ADP + 3 H+ + Nicotinamide adenine dinucleotide - reduced + 2 Phosphate  (cytosol)

29. 2-octaprenyl-6-methoxyphenol hydroxylase (anaerobic)
   2-Octaprenyl-6-methoxyphenol + 2 ATP + 3 H2O + Nicotinamide adenine dinucleotide => 2-Octaprenyl-6-methoxy-1,4-benzoquinol + 2 ADP + 3 H+ + Nicotinamide adenine dinucleotide - reduced + 2 Phosphate  (cytosol)

30. 2-Octaprenylphenol hydroxylase (anaerobic)
   2-Octaprenylphenol + 2 ATP + 3 H2O + Nicotinamide adenine dinucleotide => 2-Octaprenyl-6-hydroxyphenol + 2 ADP + 3 H+ + Nicotinamide adenine dinucleotide - reduced + 2 Phosphate  (cytosol)

31. Undecaprenyl diphosphate synthase, EC 2.5.1.31
   Farnesyl diphosphate + 8 Isopentenyl diphosphate => 8 Diphosphate + Undecaprenyl diphosphate  (cytosol)
   Genes: yaeS [UMNK88_178]

32. Isopentenyl-diphosphate D-isomerase, EC 5.3.3.2
   Isopentenyl diphosphate <=> Dimethylallyl diphosphate  (cytosol)
   Genes: idi [UMNK88_3581]

33. 1-hydroxy-2-methyl-2-(E)-butenyl 4-diphosphate reductase (ipdp), EC 1.17.1.2
   1-hydroxy-2-methyl-2-(E)-butenyl 4-diphosphate + H+ + Nicotinamide adenine dinucleotide - reduced => H2O + Isopentenyl diphosphate + Nicotinamide adenine dinucleotide  (cytosol)
   Genes: ispH [UMNK88_27]

34. 2C-methyl-D-erythritol 2,4 cyclodiphosphate dehydratase
   2-C-methyl-D-erythritol 2,4-cyclodiphosphate + Nicotinamide adenine dinucleotide - reduced => 1-hydroxy-2-methyl-2-(E)-butenyl 4-diphosphate + H2O + Nicotinamide adenine dinucleotide  (cytosol)
   Genes: ispG [UMNK88_3165]

35. Pyridoxine 5'-phosphate synthase
   1-deoxy-D-xylulose 5-phosphate + Nicotinamide adenine dinucleotide + O-Phospho-4-hydroxy-L-threonine => CO2 + 2 H2O + H+ + Nicotinamide adenine dinucleotide - reduced + Pyridoxine 5'-phosphate + Phosphate  (cytosol)
   Genes: pdxA [UMNK88_52] and pdxJ [UMNK88_3217]

36. Pyridoxine 5'-phosphate oxidase (anaerboic
   Nicotinamide adenine dinucleotide + Pyridoxine 5'-phosphate => H+ + Nicotinamide adenine dinucleotide - reduced + Pyridoxal 5'-phosphate  (cytosol)

37. D-alanine transaminase
   D-Alanine + Pyridoxal 5'-phosphate => Pyridoxamine 5'-phosphate + Pyruvate  (cytosol)
   Genes: UMNK88_3204 or UMNK88_966

38. Hypothetical enyme, EC 3.1.3.74
   H2O + Pyridoxamine 5'-phosphate => Phosphate + Pyridoxamine  (cytosol)

39. Pyridoxamine kinase, EC 2.7.1.35
   ATP + Pyridoxamine => ADP + H+ + Pyridoxamine 5'-phosphate  (cytosol)
   Genes: UMNK88_3020

40. Pyridoxamine 5'-phosphate oxidase, EC 1.4.3.5
   H2O + O2 + Pyridoxamine 5'-phosphate => Hydrogen peroxide + Ammonium + Pyridoxal 5'-phosphate  (cytosol)
   Genes: pdxH [UMNK88_2098]

41. Alanine transaminase
   L-Alanine + Pyridoxal 5'-phosphate => Pyridoxamine 5'-phosphate + Pyruvate  (cytosol)
   Genes: UMNK88_966 or UMNK88_3204

42. Pyridoxal 5-phosphate phosphatase, EC 3.1.3.74
   H2O + Pyridoxal 5'-phosphate => Phosphate + Pyridoxal  (cytosol)
   Genes: UMNK88_498 or UMNK88_4639 or UMNK88_804

43. Pyridoxal kinase, EC 2.7.1.35
   ATP + Pyridoxal => ADP + H+ + Pyridoxal 5'-phosphate  (cytosol)
   Genes: UMNK88_2096 or UMNK88_3020

44. Pyridoxine 5'-phosphate oxidase, EC 1.4.3.5
   O2 + Pyridoxine 5'-phosphate => Hydrogen peroxide + Pyridoxal 5'-phosphate  (cytosol)
   Genes: pdxH [UMNK88_2098]

45. Pyridoxine 5-phosphate phosphatase, EC 3.1.3.74
   H2O + Pyridoxine 5'-phosphate => Phosphate + Pyridoxine  (cytosol)
   Genes: UMNK88_804

46. Pyridoxine kinase, EC 2.7.1.35
   ATP + Pyridoxine => ADP + H+ + Pyridoxine 5'-phosphate  (cytosol)
   Genes: UMNK88_3020

47. Thiazole phosphate synthesis
   ATP + Dehydroglycine + 1-deoxy-D-xylulose 5-phosphate + H+ + IscS with bound sulfur + Nicotinamide adenine dinucleotide phosphate - reduced => 4-Methyl-5-(2-phosphoethyl)-thiazole + AMP + CO2 + 2 H2O + IscS sulfur acceptor protein + Nicotinamide adenine dinucleotide phosphate + Diphosphate  (cytosol)
   Genes: iscS [UMNK88_3183] and thiF [UMNK88_4833] and thiH [UMNK88_4830] and thiI [UMNK88_473] and thiS [UMNK88_4832]

48. Thiamine-phosphate diphosphorylase, EC 2.5.1.3
   2-Methyl-4-amino-5-hydroxymethylpyrimidine diphosphate + 4-Methyl-5-(2-phosphoethyl)-thiazole + H+ => Diphosphate + Thiamin monophosphate  (cytosol)
   Genes: thiE [UMNK88_4834]

49. Thiamine-phosphate kinase, EC 2.7.4.16
   ATP + Thiamin monophosphate => ADP + Thiamine diphosphate  (cytosol)
   Genes: thiL [UMNK88_467]

50. Thiamin pyrophosphatase, EC 3.6.1.-, 3.6.1.15
   H2O + Thiamine diphosphate => H+ + Phosphate + Thiamin monophosphate  (cytosol)
   Genes: UMNK88_1466

51. ThDP adenylyl transferase, EC 2.7.7
   ADP + H+ + Thiamine diphosphate => Adenosine thiamine triphosphate + Phosphate  (cytosol)

52. ISC Cysteine desulfuration
   L-Cysteine + IscS sulfur acceptor protein => L-Alanine + IscS with bound sulfur  (cytosol)
   Genes: iscS [UMNK88_3183]

53. 8-amino-7-oxononanoate synthase, EC 2.3.1.47
   L-Alanine + Pimeloyl-[acyl-carrier protein] => 8-Amino-7-oxononanoate + Acyl carrier protein + CO2  (cytosol)
   Genes: bioF [UMNK88_816]

54. Adenosylmethionine-8-amino-7-oxononanoate transaminase, EC 2.6.1.62
   8-Amino-7-oxononanoate + S-Adenosyl-L-methionine <=> S-Adenosyl-4-methylthio-2-oxobutanoate + 7,8-Diaminononanoate  (cytosol)
   Genes: bioA [UMNK88_814]

55. Dethiobiotin synthase, EC 6.3.3.3
   ATP + CO2 + 7,8-Diaminononanoate => ADP + Dethiobiotin + 3 H+ + Phosphate  (cytosol)
   Genes: bioD [UMNK88_818]

56. Biotin synthase
   [2Fe-2S] iron-sulfur cluster + S-Adenosyl-L-methionine + Dethiobiotin => [2Fe-1S] desulfurated iron-sulfur cluster + Biotin + 5'-Deoxyadenosine + H+ + L-Methionine  (cytosol)
   Genes: bioB [UMNK88_815]

57. ISC [2Fe-2S] regeneration
   [2Fe-1S] desulfurated iron-sulfur cluster + IscS with bound sulfur + IscU scaffold protein => 4 H+ + IscS sulfur acceptor protein + IscU with bound [2Fe-2S] cluster  (cytosol)
   Genes: iscS [UMNK88_3183] and iscU [UMNK88_3182]

58. ISC [2Fe-2S] Synthesis II
   Flavin adenine dinucleotide reduced + 2 Fe2+ + 2 IscS with bound sulfur + IscU with bound [2Fe-2S] cluster => Flavin adenine dinucleotide oxidized + 6 H+ + 2 IscS sulfur acceptor protein + IscU with two bound [2Fe-2S] clusters  (cytosol)
   Genes: cyaY [UMNK88_4618] and iscS [UMNK88_3183] and iscU [UMNK88_3182]

59. ISC [4Fe-4S] Reduction
   Flavin adenine dinucleotide reduced + 2 H+ + IscU with two bound [2Fe-2S] clusters => Flavin adenine dinucleotide oxidized + IscU with bound [4Fe-4S] cluster  (cytosol)
   Genes: iscU [UMNK88_3182]

60. ISC [4Fe-4S] Transfer
   4 H+ + IscU with bound [4Fe-4S] cluster => [4Fe-4S] iron-sulfur cluster + IscU scaffold protein  (cytosol)
   Genes: iscA [UMNK88_3181] and iscU [UMNK88_3182]

61. Iron-sulfur cluster damage (nitrous oxide, spontaneous)
   2 [4Fe-4S] iron-sulfur cluster + 2 H+ + 2 Nitric oxide => 2 [3Fe-4S] damaged iron-sulfur cluster + 2 Iron (Fe3+) + H2O + Nitrous oxide  (cytosol)
   Genes: none (spontaneous)

62. Iron-sulfur cluster repair
   [3Fe-4S] damaged iron-sulfur cluster + Fe2+ => [4Fe-4S] iron-sulfur cluster  (cytosol)
   Genes: UMNK88_5156

63. Iron-sulfur cluster damage (peroxide, spontaneous)
   2 [4Fe-4S] iron-sulfur cluster + Hydrogen peroxide + 2 H+ => 2 [3Fe-4S] damaged iron-sulfur cluster + 2 Iron (Fe3+) + 2 H2O  (cytosol)
   Genes: none (spontaneous)

64. Fe(III) reduction
   Flavin adenine dinucleotide reduced + 2 Iron (Fe3+) => Flavin adenine dinucleotide oxidized + 2 Fe2+ + 2 H+  (cytosol)
   Genes: UMNK88_4672

65. Ferrochelatase, EC 4.99.1.1
   Fe2+ + Protoporphyrin => 2 H+ + Protoheme  (cytosol)
   Genes: hemH [UMNK88_529]

66. ISC [2Fe-2S] Synthesis
   Flavin adenine dinucleotide reduced + 2 Fe2+ + 2 IscS with bound sulfur + IscU scaffold protein => Flavin adenine dinucleotide oxidized + 6 H+ + 2 IscS sulfur acceptor protein + IscU with bound [2Fe-2S] cluster  (cytosol)
   Genes: cyaY [UMNK88_4618] and iscS [UMNK88_3183] and iscU [UMNK88_3182]

67. ISC [2Fe-2S] Transfer
   4 H+ + IscU with bound [2Fe-2S] cluster => [2Fe-2S] iron-sulfur cluster + IscU scaffold protein  (cytosol)
   Genes: iscA [UMNK88_3181] and iscU [UMNK88_3182]

68. SUF [2Fe-2S] Synthesis
   ATP + Flavin adenine dinucleotide reduced + 2 Fe2+ + H2O + SufBCD scaffold complex + 2 SufSE with bound sulfur => ADP + Flavin adenine dinucleotide oxidized + 7 H+ + Phosphate + SufBCD with bound [2Fe-2S] cluster + 2 SufSE sulfur acceptor complex  (cytosol)
   Genes: cyaY [UMNK88_4618] and sufB [UMNK88_2146] and sufC [UMNK88_2145] and sufD [UMNK88_2144] and UMNK88_2142 and sufS [UMNK88_2143]

69. SUF [2Fe-2S] Synthesis II
   ATP + Flavin adenine dinucleotide reduced + 2 Fe2+ + H2O + SufBCD with bound [2Fe-2S] cluster + 2 SufSE with bound sulfur => ADP + Flavin adenine dinucleotide oxidized + 7 H+ + Phosphate + SufBCD with two bound [2Fe-2S] clusters + 2 SufSE sulfur acceptor complex  (cytosol)
   Genes: cyaY [UMNK88_4618] and sufB [UMNK88_2146] and sufC [UMNK88_2145] and sufD [UMNK88_2144] and UMNK88_2142 and sufS [UMNK88_2143]

70. SUF [4Fe-4S] Reduction
   Flavin adenine dinucleotide reduced + 2 H+ + SufBCD with two bound [2Fe-2S] clusters => Flavin adenine dinucleotide oxidized + SufBCD with bound [4Fe-4S] cluster  (cytosol)
   Genes: sufB [UMNK88_2146] and sufC [UMNK88_2145] and sufD [UMNK88_2144]

71. SUF [4Fe-4S] Transfer
   4 H+ + SufBCD with bound [4Fe-4S] cluster => [4Fe-4S] iron-sulfur cluster + SufBCD scaffold complex  (cytosol)
   Genes: sufA [UMNK88_2147] and sufB [UMNK88_2146] and sufC [UMNK88_2145] and sufD [UMNK88_2144]

72. Lipoate synthase
   [4Fe-4S] iron-sulfur cluster + 2 S-Adenosyl-L-methionine + H+ + Nicotinamide adenine dinucleotide + Octanoate (protein bound) => [2Fe-2S] iron-sulfur cluster + 2 5'-Deoxyadenosine + 2 Fe2+ + Lipoate (protein bound) + 2 L-Methionine + Nicotinamide adenine dinucleotide - reduced  (cytosol)
   Genes: lipA [UMNK88_663]

73. 5'-deoxyadenosine nuclosidase
   5'-Deoxyadenosine + H2O => 5'-deoxyribose + Adenine  (cytosol)
   Genes: mtnN [UMNK88_163]

74. Sirohydrochlorin ferrochelatase, EC 4.99.1.4
   Fe2+ + Sirohydrochlorin => 3 H+ + Siroheme  (cytosol)
   Genes: cobA [UMNK88_4134]

75. SUF [2Fe-2S] regeneration
   [2Fe-1S] desulfurated iron-sulfur cluster + ATP + H2O + SufBCD scaffold complex + SufSE with bound sulfur => ADP + 5 H+ + Phosphate + SufBCD with bound [2Fe-2S] cluster + SufSE sulfur acceptor complex  (cytosol)
   Genes: sufB [UMNK88_2146] and sufC [UMNK88_2145] and sufD [UMNK88_2144] and UMNK88_2142 and sufS [UMNK88_2143]

76. SUF [2Fe-2S] Transfer
   4 H+ + SufBCD with bound [2Fe-2S] cluster => [2Fe-2S] iron-sulfur cluster + SufBCD scaffold complex  (cytosol)
   Genes: sufA [UMNK88_2147] and sufB [UMNK88_2146] and sufC [UMNK88_2145] and sufD [UMNK88_2144]

77. SUF Cysteine desulfuration
   L-Cysteine + SufSE sulfur acceptor complex => L-Alanine + SufSE with bound sulfur  (cytosol)
   Genes: UMNK88_2142 and sufS [UMNK88_2143]

78. MoaD sulfuration (nadh, assumed)
   IscS with bound sulfur + MoaD Protein with bound AMP + Nicotinamide adenine dinucleotide - reduced => AMP + IscS sulfur acceptor protein + MoaD Protein with thiocarboxylate + Nicotinamide adenine dinucleotide  (cytosol)
   Genes: iscS [UMNK88_3183] and moaD [UMNK88_824]

79. Molybdopterin synthase
   Cyclic pyranopterin monophosphate + Copper + 2 MoaD Protein with thiocarboxylate => 5 H+ + 2 MoaD Protein with carboxylate + Molybdopterin  (cytosol)
   Genes: moaD [UMNK88_824] and UMNK88_825

80. Molybdopterin synthase sulfurylase
   ATP + H+ + MoaD Protein with carboxylate => MoaD Protein with bound AMP + Diphosphate  (cytosol)
   Genes: moeB [UMNK88_867]

81. Molybdopterin adenylyltransferase, EC 2.7.7.75
   ATP + H+ + Molybdopterin => Adenylated molybdopterin + Diphosphate  (cytosol)
   Genes: mogA [UMNK88_8]

82. Tungsten bispterin cofactor synthase
   Adenylated molybdopterin + Tungsten binding cofactor => AMP + Tungsten bispterin cofactor + Copper  (cytosol)
   Genes: UMNK88_868

83. Tungsten bispterin guanine dinucleotide synthase (single GDP)
   Tungsten bispterin cofactor + GTP + H+ => Tungsten bispterin cofactor mono-guanine dinucleotide + Diphosphate  (cytosol)
   Genes: mobA [UMNK88_4686] or (mobA [UMNK88_4686] and mobB [UMNK88_4685])

84. Tungsten bispterin guanine dinucleotide synthase
   Tungsten bispterin cofactor mono-guanine dinucleotide + GTP + H+ => Tungsten bispterin cofactor guanine dinucleotide + Diphosphate  (cytosol)
   Genes: mobA [UMNK88_4686] or (mobA [UMNK88_4686] and mobB [UMNK88_4685])

85. Bis-molybdenum cofactor synthase
   Molybdenum cofactor + Adenylated molybdopterin => AMP + Bis-molybdenum cofactor + Copper  (cytosol)
   Genes: UMNK88_868

86. Bis-molybdopterin guanine dinucleotide synthase (single GDP)
   Bis-molybdenum cofactor + GTP + H+ => Bis-molybdopterin mono-guanine dinucleotide + Diphosphate  (cytosol)
   Genes: mobA [UMNK88_4686] or (mobA [UMNK88_4686] and mobB [UMNK88_4685])

87. Bis-molybdopterin guanine dinucleotide synthase
   Bis-molybdopterin mono-guanine dinucleotide + GTP + H+ => Bis-molybdopterin guanine dinucleotide + Diphosphate  (cytosol)
   Genes: mobA [UMNK88_4686] or (mobA [UMNK88_4686] and mobB [UMNK88_4685])

88. Molybdenum cofactor synthase
   2 H+ + Molybdate + Adenylated molybdopterin => AMP + Copper + H2O + Molybdenum cofactor  (cytosol)
   Genes: UMNK88_868

89. Molybdopterin cytidine dinucleotide synthase
   CTP + H+ + Molybdenum cofactor => Molybdopterin cytosine dinucleotide + Diphosphate  (cytosol)
   Genes: UMNK88_3569

90. Molybdopterin guanine dinucleotide synthase
   GTP + H+ + Molybdenum cofactor => Molybdopterin guanine dinucleotide + Diphosphate  (cytosol)
   Genes: mobA [UMNK88_4686] or (mobA [UMNK88_4686] and mobB [UMNK88_4685])

91. Tungsten pterin cofactor synthase
   2 H+ + Adenylated molybdopterin + Tungstate => AMP + Copper + H2O + Tungsten binding cofactor  (cytosol)
   Genes: UMNK88_868

92. Thiazole phosphate synthesis
   ATP + L-Cysteine + 1-deoxy-D-xylulose 5-phosphate + L-Tyrosine => 4-Hydroxy-benzyl alcohol + 4-Methyl-5-(2-phosphoethyl)-thiazole + L-Alanine + AMP + CO2 + H2O + H+ + Diphosphate  (cytosol)
   Genes: iscS [UMNK88_3183] and thiF [UMNK88_4833] and (thiH [UMNK88_4830] and UMNK88_4831) and thiI [UMNK88_473] and thiS [UMNK88_4832]

93. Gamma-glutamylcysteine synthetase, EC 6.3.2.2
   ATP + L-Cysteine + L-Glutamate => ADP + Gamma-L-Glutamyl-L-cysteine + H+ + Phosphate  (cytosol)
   Genes: gshA [UMNK88_3358]

94. Glutathione synthetase, EC 6.3.2.3
   ATP + Gamma-L-Glutamyl-L-cysteine + Glycine => ADP + Reduced glutathione + H+ + Phosphate  (cytosol)
   Genes: gshB [UMNK88_3643]

95. Formaldehyde glutathione ligase (spontaneous), EC 4.4.1.22
   Formaldehyde + Reduced glutathione <=> Hydroxymethylglutathione  (cytosol)
   Genes: none (spontaneous)

96. Formaldehyde dehydrogenase, EC 1.1.1.284
   Hydroxymethylglutathione + Nicotinamide adenine dinucleotide <=> S-Formylglutathione + H+ + Nicotinamide adenine dinucleotide - reduced  (cytosol)
   Genes: UMNK88_407

97. S-Formylglutathione hydralase, EC 3.1.2.12
   S-Formylglutathione + H2O => Formate + Reduced glutathione + H+  (cytosol)
   Genes: fghA [UMNK88_2699] or UMNK88_405

98. Glutathione oxidoreductase, EC 1.8.1.7
   Oxidized glutathione + H+ + Nicotinamide adenine dinucleotide phosphate - reduced <=> 2 Reduced glutathione + Nicotinamide adenine dinucleotide phosphate  (cytosol)
   Genes: gor [UMNK88_4275]

99. Glutamyl-tRNA synthetase, EC 6.1.1.17, 6.1.1.24
   ATP + L-Glutamate + TRNA (Glu) => AMP + L-Glutamyl-tRNA(Glu) + Diphosphate  (cytosol)
   Genes: gltX [UMNK88_2999]

100. Glutamyl-tRNA reductase, EC 1.2.1.70
   L-Glutamyl-tRNA(Glu) + H+ + Nicotinamide adenine dinucleotide phosphate - reduced => L-Glutamate 1-semialdehyde + Nicotinamide adenine dinucleotide phosphate + TRNA (Glu)  (cytosol)
   Genes: hemA [UMNK88_1526]

101. Glutamate-1-semialdehyde aminotransferase, EC 5.4.3.8
   L-Glutamate 1-semialdehyde <=> 5-Amino-4-oxopentanoate  (cytosol)
   Genes: hemL [UMNK88_158]

102. Porphobilinogen synthase, EC 4.2.1.24
   2 5-Amino-4-oxopentanoate => 2 H2O + H+ + Porphobilinogen  (cytosol)
   Genes: UMNK88_419

103. Hydroxymethylbilane synthase, EC 2.5.1.61, 4.3.1.8
   H2O + 4 Porphobilinogen => Hydroxymethylbilane + 4 Ammonium  (cytosol)
   Genes: hemC [UMNK88_4616]

104. Uroporphyrinogen-III synthase, EC 4.2.1.75
   Hydroxymethylbilane => H2O + Uroporphyrinogen III  (cytosol)
   Genes: UMNK88_4615

105. Uroporphyrinogen methyltransferase, EC 2.1.1.107
   2 S-Adenosyl-L-methionine + Uroporphyrinogen III => 2 S-Adenosyl-L-homocysteine + Dihydrosirohydrochlorin + H+  (cytosol)
   Genes: UMNK88_4614 or cobA [UMNK88_4134]

106. Sirohydrochlorin dehydrogenase (NAD), EC 1.3.1.76
   Dihydrosirohydrochlorin + Nicotinamide adenine dinucleotide => H+ + Nicotinamide adenine dinucleotide - reduced + Sirohydrochlorin  (cytosol)
   Genes: cobA [UMNK88_4134]

107. Sirohydrochlorin cobaltochelatase, EC 4.99.1.3
   Co2+ + Dihydrosirohydrochlorin => Cobalt-precorrin-2 + 2 H+  (cytosol)
   Genes: cobA [UMNK88_4134]

108. Uroporphyrinogen decarboxylase (uroporphyrinogen III), EC 4.1.1.37
   4 H+ + Uroporphyrinogen III => 4 CO2 + Coproporphyrinogen III  (cytosol)
   Genes: hemE [UMNK88_4838]

Subsystem: Cofactor and Prosthetic Group Biosynthesis